KCNAB3: pathway-derived functional interactions
Reactome functional interaction network. Organism: Homo sapiens.

- KCNAB3 is functionally linked, without direction, to [same complex] KCNA1, KCNA10, KCNA2, KCNA3, KCNA4, KCNA5, KCNA6, KCNA7, KCNB1, KCNB2, KCNC1, KCNC2, KCNC3, KCNC4, KCND1, KCND2, KCND3, KCNF1, KCNG1, KCNG2, KCNG3, KCNG4, KCNH1, KCNH2, KCNH3, KCNH4, KCNH5, KCNH6, KCNH7, KCNH8, KCNQ1, KCNQ2, KCNQ3, KCNQ4, KCNQ5, KCNS1, KCNS2, KCNS3, KCNV1, KCNV2.